Operon: mscK
Organism: Escherichia coli K-12 MG1655
Source: RegulonDB 14.5
Location: 486536-489898, forward strand
Promoter sequences: the transcription start is the capital letter

Genes in order:
1. mscK (b0465): potassium dependent, small conductance mechanosensitive channel

Transcription units:
- mscK, from promoter mscKp, start -44 from mscK, sequence ttcctggacattttcgtcgttgctattctggttcactgcgtcgtgatattcttgcggtttGactttttcaggtcgttcttc. Weak evidence.
